Relations of Homo sapiens PXN in Comparative Toxicogenomics Database, through Pathway Commons
Gene-to-gene relations here were derived automatically, often by joining two papers through a shared chemical. They need not mean that one gene acts on the other.

PXN has its expression controlled by CSF1R [PMID 16439309]; EGF [PMID 24758408]; FGF2 [PMID 37664457]; LCP2 [PMID 16439309]; NOG [PMID 27188386]; SUMO1 [PMID 24819975]; TGFB1 [PMID 30165855].
PXN has its state changed by CAT [PMID 12139946]; EDN1; OGA.
PXN is affected by 17beta-estradiol [PMID 22574217, 24758408, 27026707, 30165855]; Anetholtrithion [PMID 11213483]; Atropine [PMID 10537051]; Bisphenol B [PMID 34186270]; Dasatinib [PMID 20682659]; Delta(9)-tetrahydrocannabinol [PMID 29691375]; Dictamnine [PMID 34861243]; FR900359 [PMID 37730182]; Mercury [PMID 26600472]; PP2 [PMID 17186241]; T-2 toxin [PMID 34581912]; acetylsalicylic acid [PMID 15928584]; acrolein [PMID 32699268]; all-trans-retinoic acid [PMID 9081214, 24819975, 33167477]; alpha-pinene [PMID 32699268]; aristolochic acid A [PMID 33212167]; benzo[a]pyrene [PMID 26001963, 27901495, 31255691, 32234424, 32717239]; bis(2-ethylhexyl) phthalate [PMID 31163220]; bisphenol A [PMID 31601247, 34186270, 37567409]; cadmium atom [PMID 22562489, 35301059]; cadmium dichloride [PMID 28527916]; caffeine [PMID 35688186]; calciol [PMID 9081214]; carbamazepine [PMID 25979313]; cobalt dichloride [PMID 19320972].
PXN is affected by coumarin [PMID 35688186]; cyclosporin A [PMID 25562108]; dicrotophos [PMID 28302478]; diethyl maleate [PMID 33545341]; disodium selenite [PMID 18175754]; dorsomorphin [PMID 27188386]; endosulfan [PMID 28108160, 29391264, 30090376]; enzyme inhibitor [PMID 23301498]; fluorocarbon [PMID 27572461]; formaldehyde [PMID 16352387, 26400731]; fulvestrant [PMID 31601247]; genistein [PMID 22228119]; isoflavones [PMID 16365062]; ivermectin [PMID 32959892]; lithium chloride [PMID 23527032]; lithocholic acid [PMID 21224350]; methotrexate [PMID 17400583, 21678067]; microcystin-LR [PMID 27796937]; oxotremorine M [PMID 10537051]; ozone [PMID 32699268, 35430440]; paracetamol [PMID 22230336, 26690555]; pentanal [PMID 26079696]; perfluorooctane-1-sulfonic acid [PMID 27572461]; perfluorooctanoic acid [PMID 27572461]; phenylarsine oxide [PMID 9546377, 10537051].
PXN is affected by phenylmercury acetate [PMID 26272509, 27188386]; quercetin [PMID 35688186]; reactive oxygen species [PMID 11213483]; silicon dioxide [PMID 23806026, 25895662]; terbinafine [PMID 17172416]; toxaphene [PMID 12139946]; valproic acid [PMID 23179753, 23527032, 25979313]; volatile organic compound [PMID 32699268]; vorinostat [PMID 19911379]; wortmannin [PMID 10537051]; xanthohumol [PMID 23503627].